purine metabolism in Shigella dysenteriae Sd197
Subsystem of iSDY_1059, a genome-scale metabolic model of Shigella dysenteriae Sd197. It holds 1 reaction and 1 gene.

reaction | equation | compartment | EC | gene rule | PMID
DADK_copy2: Deoxyadenylate kinase | ATP + DAMP ⇌ ADP + DADP | cytosol | 2.7.4.11, 2.7.4.13, 2.7.4.3 | adk | -